mRNA capping I

Source: MetaCyc pathway diagram

Identifier: PWY-7375

Processes:
1. a 5'-triphospho-purine-[mRNA] + H2O => H+ + a 5'-diphospho-purine-[mRNA] + phosphate
   catalysed by: GTase [nucleus]; YPL228W
2. a 5'-diphospho-purine-[mRNA] + 2 H+ + GTP => diphosphate + a 5'-(5'-triphosphoguanosine)-purine-[mRNA]
   catalysed by: YGL130W (needs or is activated by Mg2+); GTase [nucleus]
3. a 5'-(5'-triphosphoguanosine)-purine-[mRNA] + SAM => H+ + SAH + a 5'-(N7-methyl 5'-triphosphoguanosine)-(purine-ribonucleotide)-[mRNA]
   catalysed by: hcm1p [nucleus]; ABD1
